# jasmonate O-methyltransferase
KEGG ortholog K08241
EC: 2.1.1.141

## Reactions catalysed
- S-Adenosyl-L-methionine + (-)-Jasmonic acid <=> S-Adenosyl-L-homocysteine + Methyl jasmonate (R05759)

## Pathways
- alpha-Linolenic acid metabolism (map00592)
- Biosynthesis of secondary metabolites (map01110)

## Functional classification
- Enzymes > 2. Transferases > 2.1  Transferring one-carbon groups > 2.1.1  Methyltransferases > 2.1.1.141  jasmonate O-methyltransferase

## Genes in model organisms
- Arabidopsis thaliana (thale cress): JMT
- Oryza sativa japonica (Japanese rice): 4337529

## Cross-references
- GO: 0030795

## References
- Seo HS et al. Jasmonic acid carboxyl methyltransferase: a key enzyme for jasmonate-regulated plant responses. Proc Natl Acad Sci U S A 98:4788-93 (2001) doi:10.1073/pnas.081557298
